Reaction: GDP-mannose:heteroglycan 3-alpha-D-mannosyltransferase
KEGG reaction R03769

Equation
GDP-mannose + Heteroglycan <=> GDP + 3-alpha-D-Mannosylheteroglycan

Compounds
GDP (C00035, C10H15N5O11P2)
GDP-mannose (C00096, C16H25N5O16P2)
Heteroglycan (C01923)
3-alpha-D-Mannosylheteroglycan (C04098)

Substrate-product pairs
GDP / GDP-mannose (RC00005)

Enzymes
heteroglycan alpha-mannosyltransferase (EC 2.4.1.48)

Comment
also mannosylating at 2-position (see R03768)
